Category: DNA cross-link repair family
Organism: Homo sapiens
Source: HGNC, mainclass

Members (3):
- DCLRE1A, DCLRE1B, DCLRE1C